XPO5 (exportin 5)
Signalling relations curated in SPIKE. Organism: Homo sapiens.

Upstream: MYC activates (+) XPO5 by transcription regulation. MYC putative target genes [Zeller 2006, PMID 17093053]
Interacts with: ILF3 (IP) [PMID 16189514]; ARF6 (Y2H) [PMID 17145710]; PTP4A3 (Y2H) [PMID 17145710, 17353931]; CCNA1 (Y2H) [PMID 17145710]; TSC22D1 (Y2H) [PMID 17145710, 17353931]; RAN (IP) [PMID 16189514]; IKBKE (Y2H) [PMID 17145710, 17353931]; FADD (IP) [PMID 12702765, 16189514]; GSTK1 (Y2H) [PMID 17145710, 17353931]; TNFRSF10D (Y2H) [PMID 17145710, 17353931]; SERINC3 (Y2H) [PMID 17145710, 17353931]; PHLDA3 (Y2H) [PMID 17145710, 17353931]; IKBKG [PMID 14743216]; EEF1A1 (IP) [PMID 16189514]; NEK6 (Y2H) [PMID 17145710, 17353931]; TNFRSF1B [PMID 14743216]; MAGEA6 (Y2H) [PMID 17145710, 17353931]; SMAD4 (IP) [PMID 15231748, 16189514]